Chlorophenols
Homo sapiens, Comparative Toxicogenomics Database, MeSH D002733

Interactions in context:
- Chlorophenols analog inhibits the reaction [SULT1A1 protein results in increased sulfation of 4-nitrophenol] (PMID 16413005)
